# TRAF3IP1
Organism: Homo sapiens

Complexes listed under this subunit:
- IL13RA1-TRAF3IP1 complex: IL13RA1, IFT54 [CORUM; PMID 12935900]